RHEA:56300: S-sulfanyl-L-cysteinyl-[protein] + [thioredoxin]-dithiol = [thioredoxin]-disulfide + L-cysteinyl-[protein] + hydrogen sulfide + H(+)

Participants:
- S-sulfanyl-L-cysteinyl-[protein]: GENERIC:11726; reactive part S-sulfanyl-L-cysteine residue (CHEBI:61963)
- [thioredoxin]-dithiol: GENERIC:10698; reactive part L-cysteine residue (CHEBI:29950, position n); reactive part L-cysteine residue (CHEBI:29950, position n+3)
- [thioredoxin]-disulfide: GENERIC:10700; reactive part L-cystine residue (CHEBI:50058, position n/n+3)
- L-cysteinyl-[protein]: GENERIC:10131; reactive part L-cysteine residue (CHEBI:29950)
- hydrogen sulfide [hydrosulfide]: CHEBI:29919; formula HS, charge -1; SMILES [SH-]
- H(+) [hydron]: CHEBI:15378; formula H, charge 1; SMILES [H+]
Reaction SMILES (left to right): *N[C@@H](CSS)C(*)=O.*N[C@@H](CS)C(*)=O.*N[C@@H](CS)C(*)=O>>*N[C@@H](CSSC[C@H](N*)C(*)=O)C(*)=O.*N[C@@H](CS)C(*)=O.[H][S-].[H+]
Status: approved, chemically balanced.
Cross-references: EcoCyc RXN-18703; MetaCyc RXN-18703
Comment: RHEA:56300 part-of RHEA:21740

Literature: PMID:6026243, PMID:16107337, PMID:13436433, PMID:21732914, PMID:13673028, PMID:4550801, PMID:18855522, PMID:13367011
